SNORD68 (Homo sapiens): relations recorded in Comparative Toxicogenomics Database

SNORD68 is affected by 2-methylcholine [PMID 21179406]; alpha phellandrene [PMID 25075043]; cisplatin [PMID 27392435]; temozolomide [PMID 31758290]; tungsten molecular entity [PMID 28666766]; valproic acid [PMID 29154799]; versicolorin A [PMID 32106047].